Organism: Xanthobacter versatilis

Member: Fructose-1,6-bisphosphatase class 1 1, gene fbp1 (Xaut_1915), UniProt A7IGL7, EC 3.1.3.11
  beta-D-fructose 1,6-bisphosphate + H2O = beta-D-fructose 6-phosphate + phosphate [RHEA:11064]
  Cofactors: Mg(2+)
  Location: Cytoplasm
  Evidence for the pathway: by sequence model
Member: Fructose-1,6-bisphosphatase class 1 2, gene fbp2 (Xaut_3528), UniProt A7IL64, EC 3.1.3.11
  beta-D-fructose 1,6-bisphosphate + H2O = beta-D-fructose 6-phosphate + phosphate [RHEA:11064]
  Cofactors: Mg(2+)
  Location: Cytoplasm
  Evidence for the pathway: by sequence model
Member: Glucose-6-phosphate isomerase, gene pgi (Xaut_1250), UniProt A7IEQ6, EC 5.3.1.9
  alpha-D-glucose 6-phosphate = beta-D-fructose 6-phosphate [RHEA:11816]
  Location: Cytoplasm
  Evidence for the pathway: by sequence model
Member: Triosephosphate isomerase, gene tpiA (Xaut_4380), UniProt A7INK7, EC 5.3.1.1
  D-glyceraldehyde 3-phosphate = dihydroxyacetone phosphate [RHEA:18585]
  Location: Cytoplasm
  Evidence for the pathway: by sequence model

Pathway: gluconeogenesis (carbohydrate biosynthesis) in Xanthobacter versatilis.
